Pathway figure: Simplified signal transduction of the c-Jun N-terminal kinase (JNK) pathway
Paper: Phosphorylation Dynamics of JNK Signaling: Effects of Dual-Specificity Phosphatases (DUSPs) on the JNK Pathway. Jain Ha, et al. Int J Mol Sci. 2019 Dec;20(24):6157. PMC6941053, F3
Text mining of the figure suggests these Mus musculus genes: ap, Apk, Atf2

Caption: Simplified signal transduction of the c-Jun N-terminal kinase (JNK) pathway. The JNK pathway is activated by extracellular stimuli, including inflammatory cytokines and stress signals. The JNK signaling cascade consists of three kinases: MAP3K, MAP2K, and MAPK, which comprise JNK in this figure. A cascade of kinases forms a signaling complex with scaffold proteins, such as JIP1 or β-arrestin2, which enables efficient signal transduction. When JNK is activated by sequential phosphorylation of upstream kinases, it translocates from the cytoplasm to the nucleus and regulates transcription factors such as c-Jun and ATF2. DUSPs regulate JNK pathway through dephosphorylation of MAP3K and MAPK, while DUSPs dephosphorylating MAP2K have still not been found. JNK, c-Jun N-terminal kinase; MAP3K, mitogen-activated protein kinase kinase kinase; MAP2K, mitogen-activated protein kinase kinase; MAPK, mitogen-activated protein kinase; JIP1, JNK-interacting protein 1; ATF2, activating transcription factor 2; DUSP, dual-specificity phosphatase; UV, ultraviolet; ASK1-3, apoptosis signal-regulating kinase 1-3; TAK1, transforming growth factor beta-activated kinase 1; MLK1-3, mixed-lineage kinase 1-3; MEKK1-4, mitogen-activated protein kinase kinase kinase 1-4; MKK4/7, mitogen-activated protein kinase kinase 4/7.
